Disease: Trismus-pseudocamptodactyly syndrome
KEGG disease H00872
Also called: Hecht-Beals syndrome; Dutch-Kentucky syndrome
Category: Congenital malformation

Trismus-pseudocamptodactyly syndrome is a rare autosomal dominant distal arthrogryposis characterized by the inability to open the mouth (trismus) causing difficulty with mastication, and an unusual camptodactyly of the fingers that is apparent only while attempting dorsiflexion of the wrist (pseudocamptodactyly).

Genes:
MYH8 (myosin heavy chain 8)

Parent group:
Distal arthrogryposis

Classification:
Human diseases in ICD-11 classification > 20 Developmental anomalies > Multiple developmental anomalies or syndromes > LD26  Syndromes with limb anomalies as a major feature

Cross-references:
ICD-11: LD26.4Y
MeSH: C535857
OMIM: 158300

References:
Toydemir RM et al. Trismus-pseudocamptodactyly syndrome is caused by recurrent mutation of MYH8. Am J Med Genet A 140:2387-93 (2006) doi:10.1002/ajmg.a.31495
Carlos R et al. Trismus-pseudocamptodactyly syndrome (Hecht-Beals' syndrome): case report and literature review. Oral Dis 11:186-9 (2005) doi:10.1111/j.1601-0825.2005.01005.x
